Candidate Homo sapiens genes, from OCR of the figure and alias matching: CHIA

Caption: Model explaining the roles of OsGUN4 during oxidative stress. In WT plants, the 1O2 level increases with the progress of photosynthesis, and activate EXECUTER 1 and/or EXECUTER 2 sense 1O2 level and other transcription factor genes, such as BAP1, but greatly repress the transcription of PhANGs. The transcription factors further activate downstream target genes including PRX genes, and the peroxidases encoded by them together help scavenge ROS thus maintain a low ROS levels. However, in gun4 mutants, the 1O2 level remains low due to lack of functional GUN4 hence the 1O2-mediated retrograde signaling pathway is not activated, and consequently, (1) a relatively high level of photosynthesis is maintained, which continuously generates ROS, (2) PRX genes are not activated hence ROS scavenging capacity remains low, which together result in the accumulation of excessive ROS.
Paper: Mutations of the Genomes Uncoupled 4 Gene Cause ROS Accumulation and Repress Expression of Peroxidase Genes in Rice. Rui-Qing Li, et al. Front Plant Sci. 2021;12:682453. PMC8232891, F9
Pathway figure: Mutations of the Genomes Uncoupled 4 Gene Cause ROS Accumulation and Repress Expression of Peroxidase Genes in Rice
